Orsellinic acid synthase armB (gene ARMB, UniProt I3ZNU9, HMDBP12739); also called OAS, Melledonol synthase, Melleolides biosynthesis cluster protein armB, Non-reducing polyketide synthase armB

Organism: Armillaria mellea
EC: 2.3.1.-
Specific function: Non-reducing polyketide synthase, part of the gene cluster that mediates the biosynthesis of melleolides, a range of antifungal and phytotoxic polyketide derivatives composed of an orsellinic acid (OA) moiety esterified to various sesquiterpene alcohols (PubMed:23993460). The first step in melleolides biosynthesis is performed by the delta(6)-protoilludene synthase PRO1 which catalyzes the cyclization of farnesyl diphosphate to protoilludene (By similarity). The orsellinic acid synthase armB produces OA by condensing acetyl-CoA with 3 malonyl-CoA units in a three-round chain elongation reaction folowed by a C2-C7 ring closure (PubMed:23993460). ArmB further catalyzes the trans-esterification of OA to the various sesquiterpene alcohols resulting from the hydroxylation of protoilludene (PubMed:26655762). The melleolides cluster also includes 5 cytochrome P450 monooxygenases, 4 NAD(+)-dependent oxidoreductases, one flavin-dependent oxidoreductase, and one O-methyltransferase (Probable). The cytochrome P450 monooxygenases may be involved in protoilludene hydroxylation to elaborate melleolides with multiple alcohol groups, such as melleolide D, which carries alcohol functionalities at C-4, C-5, C-10, and C-13 (Probable). The role of the NAD(+)-dependent enzymes remains unknown (Probable). Numerous melleolides, including arnamial, show 5'-O-methylation of the aromatic moiety which may be catalyzed by the methyltransferase encoded in the cluster (Probable). The flavin-dependent oxidoreductase might represent the dehydrogenase yielding the aldehyde in position 1 of arnamial and other melleolides (Probable). Finally, several halogenase localized outside of the cluster (armH1 to armH5), are able to catalyze the transfer of a single chlorine atom to the melleolide backbone, resulting in a 6'-chloromelleolide product (PubMed:26655762).
Domains: Acyl_transf_1 (PF00698), ketoacyl-synt (PF00109), Ketoacyl-synt_C (PF02801), PP-binding (PF00550), Thioesterase (PF00975), PS-DH (PF14765), SAT (PF16073)

Associated metabolites
Chlorine atom

Gene Ontology
Biological process: fatty acid biosynthetic process; pathogenesis
Molecular function: 3-oxoacyl-[acyl-carrier-protein] synthase activity; phosphopantetheine binding

References
PMID 21376582, PMID 23864890, PMID 26952552, PMID 27592257, PMID 29614282, PMID 31488037, PMID 25746621, PMID 31746694, PMID 26655762, PMID 23078836, PMID 23993460